MNXR186788: bacterial luciferase

Reaction: FMNH2 + a long-chain fatty aldehyde + O2 = FMN + hn + a long-chain fatty acid + H2O
Not balanced or not checked.
Compounds:
- FMNH2 (MNXM1107623; chebi:57618), C17H21N4O9P, charge -2, SMILES CC1=C(C)C=C2C(=C1)NC1=C(NC(=O)NC1=O)N2C[C@H](O)[C@H](O)[C@H](O)COP(=O)([O-])[O-]
- a long-chain fatty aldehyde (MNXM726973; metacycM:Long-Chain-Aldehydes), C13H25O*, charge 0, SMILES [*]CCCCCCCCCCCCC=O
- O2 (MNXM735438; chebi:15379), O2, charge 0, SMILES O=O
- FMN (MNXM1364147; chebi:17621), C17H21N4O9P, charge 0, SMILES CC1=C(C)C=C2C(=C1)N=C1C(=O)NC(=O)N=C1N2C[C@H](O)[C@H](O)[C@H](O)COP(=O)(O)O
- hn (MNXM162292; keggC:C00205)
- a long-chain fatty acid (MNXM726854; metacycM:Long-Chain-Fatty-Acids), C13H24O2*, charge -1, SMILES [*]CCCCCCCCCCCCC(=O)[O-]
- H2O (WATER; mnx:WATER), H2O, charge 0, SMILES [H]O[H]
EC numbers: 1.14.14.3 (bacterial luciferase)

The same reaction in each source database:
- ModelSEED rxn46291: O2 + FMNH2 + Long-Chain-Aldehydes = H2O + FMN + H+ + hn + Long-Chain-Fatty-Acids
